Relations of Homo sapiens phosphatidate(2-) in Recon X, through Pathway Commons
Pathway Commons derived these pairs by rule from the database's reactions. Any PMIDs belong to those reactions, and may not test the pair.

phosphatidate(2-) is produced from 1,2-diacyl-sn-glycero-3-phosphocholine(1+) [PMID 8530346, 9395408, 9582313, 11481335]; 1-octadec-9-enoylglycero-3-phosphate; 1-phosphatidyl-1D-myo-inositol(1-) [PMID 3135804]; diglyceride; phosphatidyl-L-serine [PMID 11182251].
phosphatidate(2-) is used to produce 1-phosphatidyl-1D-myo-inositol(1-) [PMID 3135804]; ATP(4-); CDP-diacylglycerol(2-) [PMID 3718705, 8380172, 9407135]; diglyceride [PMID 10224668, 17590538]; phosphatidyl-L-serine [PMID 11182251].
phosphatidate(2-) reacts with ADP; CTP(4-) [PMID 3718705, 8380172, 9407135]; L-serine [PMID 11182251]; myo-inositol [PMID 3135804].